Category: Certain T-cell leukemias
Organism: Homo sapiens
Source: UniProt tissue, tissue

Members (5):
1. CD1A, CD1B, CD1C, CD1D, CD1E